Curated chemical-gene interactions, Comparative Toxicogenomics Database
Organism: Homo sapiens

The compound results in increased expression of mRNA:
- MMP12, MMP14, MMP9 (PMID 22532830)

The compound results in increased expression of protein:
- MMP12, MMP14 (PMID 22532830)

The compound results in decreased activity of protein:
- MMP9 (PMID 22532830)

Interactions in context:
- the compound results in increased expression of and results in decreased activity of MMP9 protein (PMID 22532830)

Compound: Cysteamine (MeSH D003543)
